EC 3.8.1.2: (S)-2-haloacid dehalogenase (BRENDA) (part 1 of 3)
Reaction: (S)-2-haloacid + H2O = (R)-2-hydroxyacid + halide
Class: Hydrolases > Acting on halide bonds > In carbon-halide compounds
Synonyms: 2-HAD, 2-halo acid dehalogeanse, 2-haloacid dehalogenase, 2-haloacid dehalogenase[ambiguous], 2-haloacid halidohydrolase[ambiguous], 2-haloalkanoate dehalogenase, 2-haloalkanoic acid dehalogenase, 2-haloalkanoid acid halidohydrolase, 2-halocarboxylic acid dehalogenase II, DEH99, dehalogenase IVa, DL-2-haloacid dehalogenase [ambiguous], HADIIBSW, L-2-haloacid dehalogenase, L-2-MCPA dehalogenase, L-2_HAD, L-DEX, L-DEX YL, L-DEXs, L-HAD, L-HADST, L-haloacid dehalogenase, PH1421, Rhodobacteraceae family L-haloacid dehalogenase, S-2-haloacid dehalogenase, STK_25700
BRENDA pathways: non-pathway related
KEGG pathways: Chloroalkane and chloroalkene degradation; Chlorocyclohexane and chlorobenzene degradation; Microbial metabolism in diverse environments
MetaCyc pathways: 1,2-dichloroethane degradation; 2-chloroacrylate degradation I; butachlor degradation

Motosugi, K; Esahi, N.; Soda, K. Enzymatic preparation of D- and L-lactic acid from racemic 2-chloropropionic acid (1984), Biotechnol. Bioeng., 26, 805-806.
Organisms: Pseudomonas putida, Pseudomonas sp., Pseudomonas sp. 113
Natural substrates and products: L-2-haloalkanoic acid + H2O -> D-2-hydroxyalkanoic acid + halide [Pseudomonas sp., Pseudomonas putida, Pseudomonas sp. 113]
Substrates and products: (S)-2-haloacid + H2O -> (R)-2-hydroxyacid + halide [Pseudomonas sp., Pseudomonas putida, Pseudomonas sp. 113]
Application: synthesis (production of optically active 2-hydroxyalkanoic acids and 2-haloalkanoic acids for chiral synthesis in industry) [Pseudomonas sp., Pseudomonas putida]

Liu, J.Q.; Kurihara, T.; Hasan, A.K.M.Q.; Nardi-Dei, V.; Koshikawa, H.; Esaki, N.; Soda, K. Purification and characterization of thermostable and nonthermostable 2-haloacid dehalogenases with different stereospecificities from Pseudomonas sp. strain YL (1994), Appl. Environ. Microbiol., 60, 2389-2393.
Organisms: Pseudomonas sp.
Natural substrates and products: 2-chloropropionate + H2O -> lactate + HCl; L-2-haloalkanoic acid + H2O -> D-2-hydroxyalkanoic acid + halide; monobromoacetate + H2O -> glycolate + HBr; monochloroacetate + H2O -> glycolate + HCl; monoiodoacetate + H2O -> glycolate + HI
Substrates and products: (S)-2-haloacid + H2O -> (R)-2-hydroxyacid + halide; 2,2-dichloropropionate + H2O -> propionate + HCl; 2-bromohexadecanoate + H2O -> D-2-hydroxyhexadecanoate + HBr; 2-chloroacrylate + H2O -> 2-hydroxyacrylate + HCl; L-2-chloropropionate + H2O -> D-lactate + HCl
Inhibitors (-): 1-ethyl-3-(3-dimethylaminopropyl)carbodiimide; HgSO4; iodoacetamide; N-ethylmaleimide; p-chloromercuriphenylsulfonic acid; Woodward reagent K
KM: 0.37 mM for L-2-chloropropionate (pH 9.5, 30°C); 1.1 mM for Monochloroacetate (pH 9.5, 30°C)
Specific activity: 120 µmol/min/mg
Subunits: dimer (2 * 27000, SDS-PAGE)
Molecular weight: 27000 Da (2 * 27000, SDS-PAGE); 54000 Da (gel filtration)
pH optimum: 9.5
Temperature optimum: 65 °C
pH stability: 4.5-10.5 (at 30°C for 30 min)
Thermal stability: 60 °C (enzyme retains its full activity for 30 min)
Storage: -20°C, pH 7.5 + 50% glycerol, 6 months, strain YL
Organic solvents: n-heptane (retaining 3.3% activity of that in water with substrate 2-chloropropionate)
Application: synthesis (L-2-haloacid dehalogenase subtype produces D-2-hydroxyalkanoic acids for chiral synthesis in industry in water and organic solvents)

Leigh, J.A.; Skinner, A.J.; Cooper, R.A. Partial purification, stereospecificity and stoichiometry of three dehalogenases from a Rhizobium species (1988), FEMS Microbiol. Lett., 49, 353-356.
Organisms: Rhizobium sp.
Natural substrates and products: L-2-haloalkanoic acid + H2O -> D-2-hydroxyalkanoic acid + halide
Substrates and products: (S)-2-haloacid + H2O -> (R)-2-hydroxyacid + halide; dichloroacetate + H2O -> ?; L-2-chloropropionate + H2O -> D-lactate + HCl

Kurihara, T.; Esaki, N.; Soda, K. Bacterial 2-haloacid dehalogenases: structures and reaction mechanisms (2000), J. Mol. Catal. B, 10, 57-65.
Organisms: Pseudomonas sp., Pseudomonas sp. 113
Reaction and mechanism: (S)-2-haloacid + H2O = (R)-2-hydroxyacid + halide (mechanism) [Pseudomonas sp.]; (S)-2-haloacid + H2O = (R)-2-hydroxyacid + halide (Asp10 of the enzyme functions as a catalytic nucleophile: the residue attacks the alpha-carbon of the substrate to form an ester intermediate, which is subsequently hydrolysed to release the product) [Pseudomonas sp.]
Natural substrates and products: L-2-haloalkanoic acid + H2O -> D-2-hydroxyalkanoic acid + halide [Pseudomonas sp.]; monochloroacetate + H2O -> glycolate + HCl [Pseudomonas sp., Pseudomonas sp. 113]
Substrates and products: (S)-2-haloacid + H2O -> (R)-2-hydroxyacid + halide [Pseudomonas sp.]; 2-bromohexadecanoate + H2O -> D-2-hydroxyhexadecanoate + HBr [Pseudomonas sp.]; L-2-chloropropionic acid + H2O -> D-2-hydroxypropionic acid + HCl [Pseudomonas sp.]; monobromoacetate + H2O -> glycolate + HBr [Pseudomonas sp., Pseudomonas sp. 113]; monoiodoacetate + H2O -> glycolate + HI [Pseudomonas sp., Pseudomonas sp. 113]
Variants: diverse mutant types with higher KM-values and lower specific activity [Pseudomonas sp.]; S118A (mutant with lower specific activity and higher KM-value) [Pseudomonas sp.]
Subunits: dimer (2 * 28000, SDS-PAGE) [Pseudomonas sp.]
Molecular weight: 28000 Da (2 * 28000, SDS-PAGE) [Pseudomonas sp.]
pH optimum: 9.5 [Pseudomonas sp.]
Temperature optimum: 65 °C [Pseudomonas sp.]
Thermal stability: 60 °C (enzyme retains its full activity for 30 min) [Pseudomonas sp.]
Organic solvents: DMSO (enzyme active in 3 M DMSO at 30°C for 5 min) [Pseudomonas sp.]
Crystal structure: alpha/beta structure [Pseudomonas sp.]; mutant S175A [Pseudomonas sp.]
Application: synthesis (L-2-haloacid dehalogenase subtype produces D-2-hydroxyalkanoic acids for chiral synthesis in industry in water and organic solvents) [Pseudomonas sp.]

Hasan, A.K.M.Q.; Takada, H.; Koshikawa, H.; Liu, J.Q.; Kurihara, T.; Esaki, N.; Soda, K. Two kinds of 2-halo acid dehalogeases fromm Pseudomonas sp. YL induced by 2-chloroacrylates and 2-chloropropionate (1994), Biosci. Biotechnol. Biochem., 58, 1599-1602.
Organisms: Pseudomonas sp.
Natural substrates and products: L-2-haloalkanoic acid + H2O -> D-2-hydroxyalkanoic acid + halide; monochloroacetate + H2O -> glycolate + HCl
Substrates and products: (S)-2-haloacid + H2O -> (R)-2-hydroxyacid + halide (enzyme of 2-chloropropionate grown cells); 2,2-dichloropropionate + H2O -> propionate + HCl; dichloroacetate + H2O -> ?; DL-2-chloropropionate + H2O -> ?; L-2-chloropropionate + H2O -> D-lactate + HCl
Inhibitors (-): N-ethylmaleimide; p-mercuric chlorobenzoate; ZnSO4
Source tissue: culture condition:2-chloropropionate-grown cell
pH optimum: 9.5

Klages, M.; Krauss, S.; Lingens, F. 2-Haloacid dehalogenase from a 4-chlorobenzoate-degrading Pseudomonas spec. CBS 3 (1983), Hoppe-Seyler's Z. Physiol. Chem., 364, 529-535.
Organisms: Pseudomonas sp.
Natural substrates and products: L-2-haloalkanoic acid + H2O -> D-2-hydroxyalkanoic acid + halide
Substrates and products: (S)-2-haloacid + H2O -> (R)-2-hydroxyacid + halide; fatty acids + H2O -> ? (monohaloacids, short chain length C2 to C4)
Inhibitors (-): HgCl2 (high concentrations); thiol reagents (not)
Subunits: dimer (2 * 28000, SDS-PAGE)
Molecular weight: 28000 Da (2 * 28000, SDS-PAGE); 41000 Da (gel filtration)
pH optimum: 9.5
Storage: -18°C, pH 7.5, 6 months

Liu, J.Q.; Kurihara, T.; Miyagi, M.; Esaki, N.; Soda, K. Reaction mechanism of L-2-haloacid dehalogenase of Pseudomonas sp. YL. Identification of Asp10 as the active site nucleophile by 18O incorporation experiments (1995), J. Biol. Chem., 270, 18309-18312.
Organisms: Pseudomonas sp., Pseudomonas sp. 113
Reaction and mechanism: (S)-2-haloacid + H2O = (R)-2-hydroxyacid + halide (Asp10 of the enzyme functions as a catalytic nucleophile: the residue attacks the alpha-carbon of the substrate to form an ester intermediate, which is subsequently hydrolysed to release the product) [Pseudomonas sp.]
Natural substrates and products: L-2-haloalkanoic acid + H2O -> D-2-hydroxyalkanoic acid + halide [Pseudomonas sp., Pseudomonas sp. 113]
Substrates and products: (S)-2-haloacid + H2O -> (R)-2-hydroxyacid + halide [Pseudomonas sp., Pseudomonas sp. 113]; DL-2-bromo-n-butyrate + H2O -> ? [Pseudomonas sp., Pseudomonas sp. 113]; L-2-chloropropionate + H2O -> D-lactate + HCl [Pseudomonas sp., Pseudomonas sp. 113]
Inhibitors (-): MnSO4 [Pseudomonas sp.]
Variants: mutant enzyme is constructed by introducing three lysyl residues at positions 11, 176 and 185 of enzyme by site-directed mutagenesis [Pseudomonas sp.]
Temperature optimum: 45 °C [Pseudomonas sp.]

Motosugi, K.; Esahi, N.; Soda, K. Purification and properties of 2-halo acid dehalogenase (1982), Agric. Biol. Chem., 46, 837-838.
Organisms: Pseudomonas putida
Natural substrates and products: DL-2-haloalkanoic acid + H2O -> L-2-hydroxyalkanoic acid + D-2-hydroxyalkanoic acid + halide; L-2-haloalkanoic acid + H2O -> D-2-hydroxyalkanoic acid + halide; monochloroacetate + H2O -> glycolate + HCl
Substrates and products: (S)-2-haloacid + H2O -> (R)-2-hydroxyacid + halide; DL-2-bromo-n-butyrate + H2O -> ?; DL-2-bromopropionic acid + H2O -> ?; fatty acids + H2O -> ? (monohaloacids, short chain length C2 to C4); L-2-chloropropionic acid + H2O -> D-2-hydroxypropionic acid + HCl; monobromoacetate + H2O -> glycolate + HBr; monoiodoacetate + H2O -> glycolate + HI
Inhibitors (-): Ag+; Cu2+; Hg2+; p-mercuric chlorobenzoate
KM: 1 mM for Monochloroacetate (pH 10.5, 30°C); 3.8 mM for L-2-chloropropionate (pH 10.5, 30°C)
Specific activity: 120 µmol/min/mg
Subunits: monomer (1 * 25000)
Molecular weight: 25000 Da (1 * 25000); 34000 Da (gel filtration)
pH optimum: 10.5
Temperature optimum: 45 °C
pH stability: 6-11
Thermal stability: 55 °C (after 15 min loss of 50% activity)

Goldman, P.; Milne, G.W.A.; Kleister, D.B. Carbon-halogen bond cleavage. 3. Studies on bacterial halidohydrolases (1968), J. Biol. Chem., 243, 428-434.
Organisms: Pseudomonas sp.
Natural substrates and products: L-2-haloalkanoic acid + H2O -> D-2-hydroxyalkanoic acid + halide; monochloroacetate + H2O -> glycolate + HCl
Substrates and products: (S)-2-haloacid + H2O -> (R)-2-hydroxyacid + halide; dichloroacetate + H2O -> ?
KM: 1.3 mM for Dichloroacetate (pH 9.4, 30°C); 8 mM for Monochloroacetate (pH 9.4, 30°C)
pH optimum: 9-9.4

Soda, K.; Kurihara, T.; Liu, J.Q.; Nardi-Dei, V.; Park, C.; Miyagi, M.; Tsunasawa, S.; Esaki, N. Bacterial 2-haloacid dehalogenases: structures and catalytic properties (1996), Pure Appl. Chem., 68(11), 2097-2103.
Organisms: Pseudomonas sp., Rhizobium sp., Xanthobacter autotrophicus
Reaction and mechanism: (S)-2-haloacid + H2O = (R)-2-hydroxyacid + halide (Asp10 of the enzyme functions as a catalytic nucleophile: the residue attacks the alpha-carbon of the substrate to form an ester intermediate, which is subsequently hydrolysed to release the product) [Pseudomonas sp.]
Natural substrates and products: DL-2-haloalkanoic acid + H2O -> L-2-hydroxyalkanoic acid + D-2-hydroxyalkanoic acid + halide [Rhizobium sp.]; L-2-haloalkanoic acid + H2O -> D-2-hydroxyalkanoic acid + halide [Pseudomonas sp., Rhizobium sp., Xanthobacter autotrophicus]; monochloroacetate + H2O -> glycolate + HCl [Pseudomonas sp., Rhizobium sp., Xanthobacter autotrophicus]
Substrates and products: (S)-2-haloacid + H2O -> (R)-2-hydroxyacid + halide [Pseudomonas sp., Rhizobium sp., Xanthobacter autotrophicus]; L-2-chloropropionic acid + H2O -> D-2-hydroxypropionic acid + HCl [Pseudomonas sp.]
Inhibitors (-): p-mercuric chlorobenzoate [Pseudomonas sp.]
Molecular weight: 25000-28000 Da [Pseudomonas sp., Rhizobium sp., Xanthobacter autotrophicus]
pH optimum: 9.5 [Pseudomonas sp.]
Application: synthesis (production of optically active 2-hydroxyalkanoic acids and 2-haloalkanoic acids for chiral synthesis in industry) [Pseudomonas sp.]

Liu, J.Q.; Kurihara, T.; Nardi-Dei, V.; Okamura, T.; Esaki, N.; Soda, K. Overexpression and feasible purification of a thermostable L-2-halo acid dehalogenase of Pseudomonas sp. YL (1995), Biodegradation, 6, 223-227.
Organisms: Pseudomonas sp.
Natural substrates and products: 2-chloropropionate + H2O -> lactate + HCl; L-2-haloalkanoic acid + H2O -> D-2-hydroxyalkanoic acid + halide; monobromoacetate + H2O -> glycolate + HBr
Substrates and products: (S)-2-haloacid + H2O -> (R)-2-hydroxyacid + halide
Specific activity: 118 µmol/min/mg
Subunits: dimer (2 * 27000, SDS-PAGE)
Molecular weight: 27000 Da (2 * 27000, SDS-PAGE); 54000 Da (SDS-PAGE)
Cloning: expression in Escherichia coli
Application: synthesis (L-2-haloacid dehalogenase subtype produces D-2-hydroxyalkanoic acids for chiral synthesis in industry in water and organic solvents)

Diez, A.; Prieto, M.I.; Alvarez, M.J.; Bautista, J.M.; Puyet, A.; Garrido-Pertierra, A. Purification and properties of a high-affinity L-2-haloacid dehalogenase from Azotobacter sp. strain RC26 (1996), Lett. Appl. Microbiol., 23, 279-282.
Organisms: Azotobacter sp., Azotobacter sp. RC26
Natural substrates and products: 2-chloropropionate + H2O -> lactate + HCl [Azotobacter sp., Azotobacter sp. RC26]; L-2-haloalkanoic acid + H2O -> D-2-hydroxyalkanoic acid + halide [Azotobacter sp., Azotobacter sp. RC26]
Substrates and products: (S)-2-haloacid + H2O -> (R)-2-hydroxyacid + halide [Azotobacter sp., Azotobacter sp. RC26]; monochloroacetate + H2O -> glycolate + HCl [Azotobacter sp., Azotobacter sp. RC26]
Inhibitors (-): Cu2+ [Azotobacter sp.]; FeSO4 (above 10 mM) [Azotobacter sp.]
KM: 0.1 mM for Monochloroacetate (pH 8.0, 30°C) [Azotobacter sp.]
Specific activity: 0.7 µmol/min/mg (coupled assay with lactate dehydrogenase) [Azotobacter sp.]
Subunits: monomer (1 * 29000 SDS-PAGE) [Azotobacter sp.]
Molecular weight: 28000 Da (gel filtration) [Azotobacter sp.]; 29000 Da (1 * 29000 SDS-PAGE) [Azotobacter sp.]
pH optimum: 8-9 [Azotobacter sp.]
Temperature optimum: 30 °C [Azotobacter sp.]
Temperature range: 20-60 °C [Azotobacter sp.]
pI: 5.5 (isoelectric focusing) [Azotobacter sp.]
Thermal stability: 60 °C (activity after 30 min reduced by 50%) [Azotobacter sp.]
Organic solvents: Acetone (100% activity at 10 mM) [Azotobacter sp.]; chloroform (100% activity at 10 mM) [Azotobacter sp.]
Application: synthesis (production of optically active 2-hydroxyalkanoic acids and 2-haloalkanoic acids for chiral synthesis in industry) [Azotobacter sp.]

Diez, A.; Prieto, M.I.; Alvarez, M.J.; Bautista, J.M.; Garrido, A.; Puyet, A. Improved catalytic performance of a 2-haloacid dehalogenase from Azotobacter sp. by ion-exchange immobilisation (1996), Biochem. Biophys. Res. Commun., 220, 828-833.
Organisms: Azotobacter sp., Azotobacter sp. RC26
Natural substrates and products: L-2-haloalkanoic acid + H2O -> D-2-hydroxyalkanoic acid + halide [Azotobacter sp., Azotobacter sp. RC26]
Substrates and products: (S)-2-haloacid + H2O -> (R)-2-hydroxyacid + halide [Azotobacter sp., Azotobacter sp. RC26]; monochloroacetate + H2O -> glycolate + HCl [Azotobacter sp., Azotobacter sp. RC26]
KM: 0.1 mM for Monochloroacetate (pH 8.0, 30°C) [Azotobacter sp.]
pH range: 8-10 [Azotobacter sp.]
Temperature range: 20-60 °C [Azotobacter sp.]
Thermal stability: activity and stability at different temperatures [Azotobacter sp.]
Application: environmental protection (detoxification of halogenated herbicides, solvents and other xenobiotic compounds by immobilized enzyme) [Azotobacter sp.]; synthesis (production of optically active 2-hydroxyalkanoic acids and 2-haloalkanoic acids for chiral synthesis in industry) [Azotobacter sp.]

Ordaz., E.; Garrido-Pertierra, A.; Gallego, M.; Puyet, A. Covalent and metal-chelate immobilization of a modified 2-haloacid dehalogenase for the enzymatic resolution of optically active chloropropionic acid (2000), Biotechnol. Prog., 16, 287-291.
Organisms: Pseudomonas sp., Pseudomonas sp. CBS3
Natural substrates and products: 2-chloropropionate + H2O -> lactate + HCl [Pseudomonas sp., Pseudomonas sp. CBS3]; L-2-chloropropionic acid + H2O -> D-2-hydroxypropionic acid + HCl [Pseudomonas sp., Pseudomonas sp. CBS3]; L-2-haloalkanoic acid + H2O -> D-2-hydroxyalkanoic acid + halide [Pseudomonas sp., Pseudomonas sp. CBS3]
Substrates and products: (S)-2-haloacid + H2O -> (R)-2-hydroxyacid + halide [Pseudomonas sp., Pseudomonas sp. CBS3]
KM: covalently immobilized L-2-haloacid dehalogenase subtype shows KM-value of 23.3 mM [Pseudomonas sp.]; 7.5 mM for 2-monochloropropionic acid (pH 8.5, 37°C) [Pseudomonas sp.]
Temperature range: enzyme covalently immobilized is stable between 30°C and 85°C [Pseudomonas sp.]; 25-70 °C [Pseudomonas sp.]
pH stability: 7.5-11 [Pseudomonas sp.]
Cloning: expression in Escherichia coli [Pseudomonas sp.]
Application: synthesis (His-tagged L-2-haloacid dehalogenase subtype immobilized for production of D-lactate and D-chloropropionic acid) [Pseudomonas sp.]

Tsang, J.S.H.; Sam, L. Cloning and characterization of a cryptic haloacid dehalogenase from Burkholderia cepacia MBA4 (1999), J. Bacteriol., 181, 6003-6009.
Organisms: Burkholderia cepacia
Protein: hdl IVa (Q51645)
Natural substrates and products: 2-chloropropionate + H2O -> lactate + HCl; L-2-haloalkanoic acid + H2O -> D-2-hydroxyalkanoic acid + halide; monobromoacetate + H2O -> glycolate + HBr; monochloroacetate + H2O -> glycolate + HCl
Substrates and products: (S)-2-haloacid + H2O -> (R)-2-hydroxyacid + halide
Inhibitors (-): CuSO4 (41% inhibition); HgCl2; p-mercuric chlorobenzoate; RbCl2
KM: 1.13 mM for monobromoacetate (pH 7.9, 30°C)
Specific activity: 4.56 µmol/min/mg
Localisation: periplasm
Subunits: dimer (2 * 27000, SDS-PAGE)
Molecular weight: 27000 Da (2 * 27000, SDS-PAGE); 58000 Da (gel filtration)
pH optimum: 6.5
Cloning: expression in Escherichia coli

Cairns, S.S.; Cornish, A.; Cooper, R.A. Cloning, sequencing and expression in Escherichia coli of two Rhizobium sp. genes encoding haloalkonoate dehalogenases of opposite stereospecificity (1996), Eur. J. Biochem., 235, 744-749.
Organisms: Rhizobium sp.
Natural substrates and products: L-2-haloalkanoic acid + H2O -> D-2-hydroxyalkanoic acid + halide
Substrates and products: (S)-2-haloacid + H2O -> (R)-2-hydroxyacid + halide; dichloroacetic acid + H2O -> ?
Subunits: dimer (2 * 31000 SDS-PAGE, 2 * 30868, calculated from amino acid sequence)
Molecular weight: 30868 Da (2 * 31000 SDS-PAGE, 2 * 30868, calculated from amino acid sequence); 31000 Da (2 * 31000 SDS-PAGE, 2 * 30868, calculated from amino acid sequence); 60000 Da (gel filtration)
Cloning: expression in Escherichia coli

Asmara, W.; Murdiyatmo, U.; Baines, A.J.; Bull, A.T.; Hardman, D.J. Protein engineering of the 2-haloacid halidohydrolase IVa from Pseudomonas cepacia MBA4 (1993), Biochem. J., 292, 69-74.
Organisms: Burkholderia cepacia, Burkholderia cepacia MBA4
Protein: i.e. Pseudomonas cepacia MBA4 [Burkholderia cepacia, Burkholderia cepacia MBA4]
Substrates and products: 2-chloropropionate + H2O -> lactate + HCl [Burkholderia cepacia, Burkholderia cepacia MBA4]; monochloroacetate + H2O -> glycolate + HCl [Burkholderia cepacia, Burkholderia cepacia MBA4]
KM: comparison of KM of wild-type and mutant enzymes [Burkholderia cepacia]
kcat: comparison of kcat of wild-type and mutant enzymes [Burkholderia cepacia]
Variants: mutant library with reduced activity [Burkholderia cepacia]
pI: 5.1 (the mutation from an acidic to a basic amino acid leads to an alteration in the enzyme pI valiue from 5.1 to 6.0) [Burkholderia cepacia]

Mörsberger, F.M.; Müller, R.; Otto, M.K.; Lingens, F.; Kulbe, K.D. Purification and characterization of 2-halocarboxylic acid dehalogenase II from Pseudomonas spec. CBS 3 (1991), Biol. Chem. Hoppe-Seyler, 372, 915-922.
Organisms: Pseudomonas sp., Pseudomonas sp. CBS3
Natural substrates and products: L-2-haloalkanoic acid + H2O -> D-2-hydroxyalkanoic acid + halide [Pseudomonas sp.]
Substrates and products: (S)-2-haloacid + H2O -> (R)-2-hydroxyacid + halide (substrate specificity towards chlorinated and bromated substrates is limited to short chain monosubstituated 2-halocarboxylic acids, fluoro compounds are not converted) [Pseudomonas sp., Pseudomonas sp. CBS3]; 2-bromopropionic acid + H2O -> ? [Pseudomonas sp.]; L-2-chloropropionate + H2O -> D-lactate + HCl [Pseudomonas sp., Pseudomonas sp. CBS3]; L-2-chloropropionic acid + H2O -> D-2-hydroxypropionic acid + HCl [Pseudomonas sp., Pseudomonas sp. CBS3]; monobromoacetate + H2O -> glycolate + HBr [Pseudomonas sp., Pseudomonas sp. CBS3]; monochloroacetate + H2O -> glycolate + HCl [Pseudomonas sp., Pseudomonas sp. CBS3]
Inhibitors (-): FeSO4 (above 10 mM) [Pseudomonas sp.]; mercury(II)-acetate [Pseudomonas sp.]; MnSO4 (above 10 mM) [Pseudomonas sp.]
KM: 0.57 mM for L-2-chloropropionate (pH 9.5, 37°C) [Pseudomonas sp.]; 1.6 mM for Monochloroacetate (pH 9.5, 37°C) [Pseudomonas sp.]
Specific activity: 13.8 µmol/min/mg [Pseudomonas sp.]
Subunits: dimer (2 * 29000 SDS-PAGE) [Pseudomonas sp.]
Molecular weight: 29000 Da (2 * 29000 SDS-PAGE) [Pseudomonas sp.]; 64000 Da (gel filtration) [Pseudomonas sp.]
pH optimum: 9.5 [Pseudomonas sp.]
Temperature optimum: 40-45 °C [Pseudomonas sp.]
pI: 6.2 (isoelectric focusing) [Pseudomonas sp.]
Storage: 50 mM Tris sulfate, pH 7.5 + 0.01% NaN3 at 25°C or -30°C, 30 days with remaining 60% activity [Pseudomonas sp.]
Organic solvents: dithiothreitol (increases enzyme activity slight) [Pseudomonas sp.]
Cloning: expression in Escherichia coli [Pseudomonas sp.]

Köhler, R.; Brokamp, A.; Schwarze, R.; Reiting, R.H.; Schmidt, F.R.J. Characteristics and DNA-sequence of a cryptic haloalkanoic acid dehalogenase from Agrobacterium tumefaciens RS5 (1998), Curr. Microbiol., 36, 96-101.
Organisms: Agrobacterium tumefaciens, Agrobacterium tumefaciens RS5
Protein: cryptic gene [Agrobacterium tumefaciens, Agrobacterium tumefaciens RS5]
Natural substrates and products: 2,2-dichloropropionic acid + H2O -> ? [Agrobacterium tumefaciens]; 2-chloropropionate + H2O -> lactate + HCl [Agrobacterium tumefaciens, Agrobacterium tumefaciens RS5]
Substrates and products: dichloroacetic acid + H2O -> ? [Agrobacterium tumefaciens, Agrobacterium tumefaciens RS5]; L-2-chloropropionic acid + H2O -> D-2-hydroxypropionate + HCl [Agrobacterium tumefaciens]; monobromoacetate + H2O -> glycolate + HBr [Agrobacterium tumefaciens, Agrobacterium tumefaciens RS5]; monochloroacetate + H2O -> glycolate + HCl [Agrobacterium tumefaciens, Agrobacterium tumefaciens RS5]; monoiodoacetate + H2O -> glycolate + HI [Agrobacterium tumefaciens, Agrobacterium tumefaciens RS5]
Inhibitors (-): thiol reagents (only when recombinant in E.coli) [Agrobacterium tumefaciens]
Specific activity: 0.23 µmol/min/mg [Agrobacterium tumefaciens]
Temperature optimum: 65 °C [Agrobacterium tumefaciens]
Thermal stability: 60 °C (recombinant in Escherichia coli) [Agrobacterium tumefaciens]
Cloning: expression in Escherichia coli [Agrobacterium tumefaciens]

Jones, D.H.A.; Barth, P.T.; Byrom, D.; Thomas, C.M. Nucleotide sequence of the structural gene encoding a 2-haloalkanoic acid dehalogenase of Pseudomonas putida strain AJ1 and purification of the encoded protein (1992), J. Gen. Microbiol., 138, 675-683.
Organisms: Pseudomonas putida, Pseudomonas putida AJ1
Protein: hadL (Q52087) (hadL (Q52087): AJ1) [Pseudomonas putida]; hadL (Q52087) (AJ1) [Pseudomonas putida AJ1]
Natural substrates and products: L-2-haloalkanoic acid + H2O -> D-2-hydroxyalkanoic acid + halide [Pseudomonas putida]
Substrates and products: (S)-2-haloacid + H2O -> (R)-2-hydroxyacid + halide [Pseudomonas putida, Pseudomonas putida AJ1]; 2,3-dibromopropionate + H2O -> ? [Pseudomonas putida, Pseudomonas putida AJ1]; 2,3-dichloropropionate + H2O -> ? [Pseudomonas putida, Pseudomonas putida AJ1]; 2-monobromobutyrate + H2O -> ? [Pseudomonas putida]; 2-monochlorobutyrate + H2O -> ? [Pseudomonas putida, Pseudomonas putida AJ1]; L-2-chloropropionate + H2O -> D-lactate + HCl [Pseudomonas putida, Pseudomonas putida AJ1]; monochloroacetate + H2O -> glycolate + HCl [Pseudomonas putida]
Subunits: tetramer (1 * 26000, SDS-PAGE, 1 * 25687, calculated from amino acid sequence) [Pseudomonas putida]
Molecular weight: 25687 Da (1 * 26000, SDS-PAGE, 1 * 25687, calculated from amino acid sequence) [Pseudomonas putida]; 26000 Da (1 * 26000, SDS-PAGE, 1 * 25687, calculated from amino acid sequence) [Pseudomonas putida]; 79000 Da (gel filtration) [Pseudomonas putida]
pH optimum: 10-11 [Pseudomonas putida]
pI: 5 [Pseudomonas putida]

Pang, B.C.M.; Tsang, J.S.H. Mutagenic analysis of the conserved residues in dehalogenase IVa of Burkholderia cepacia MBA4 (2001), FEMS Microbiol. Lett., 204, 135-140.
Organisms: Burkholderia cepacia, Burkholderia cepacia MBA4
Protein: MBA4 [Burkholderia cepacia, Burkholderia cepacia MBA4]
Natural substrates and products: L-2-haloalkanoic acid + H2O -> D-2-hydroxyalkanoic acid + halide [Burkholderia cepacia, Burkholderia cepacia MBA4]
Substrates and products: (S)-2-haloacid + H2O -> (R)-2-hydroxyacid + halide [Burkholderia cepacia, Burkholderia cepacia MBA4]; monochloroacetate + H2O -> glycolate + HCl [Burkholderia cepacia, Burkholderia cepacia MBA4]
Variants: D11E (totally inactive in catalysis) [Burkholderia cepacia]; D11N (totally inactive in catalysis) [Burkholderia cepacia]; D11S (totally inactive in catalysis) [Burkholderia cepacia]; D181N (totally inactive in catalysis) [Burkholderia cepacia]; point mutations on 29 conserved charged and/or polar residues are generated and characterized [Burkholderia cepacia]; N178D (defective in catalysis) [Burkholderia cepacia]

Van der Ploeg, J.; Van Hall, G.; Janssen, D.B. Characterization of the haloacid dehalogenase from Xanthobacter autotrophicus GJ10 and sequencing of the dhlB gene (1991), J. Bacteriol., 173, 7925-7933.
Organisms: Xanthobacter autotrophicus, Xanthobacter autotrophicus GJ10
Protein: GJ10 [Xanthobacter autotrophicus, Xanthobacter autotrophicus GJ10]
Natural substrates and products: 1,2-dichloroethane + H2O -> ? [Xanthobacter autotrophicus, Xanthobacter autotrophicus GJ10]; L-2-haloalkanoic acid + H2O -> D-2-hydroxyalkanoic acid + halide [Xanthobacter autotrophicus, Xanthobacter autotrophicus GJ10]; monochloroacetate + H2O -> glycolate + HCl [Xanthobacter autotrophicus, Xanthobacter autotrophicus GJ10]
Substrates and products: (S)-2-haloacid + H2O -> (R)-2-hydroxyacid + halide [Xanthobacter autotrophicus, Xanthobacter autotrophicus GJ10]; L-2-chloropropionate + H2O -> D-lactate + HCl [Xanthobacter autotrophicus, Xanthobacter autotrophicus GJ10]
Inhibitors (-): thiol reagents (not) [Xanthobacter autotrophicus]
Molecular weight: 27430 Da (calculated from amino acid sequence) [Xanthobacter autotrophicus]; 28000 Da (SDS-PAGE) [Xanthobacter autotrophicus]; 36000 Da (gel filtration) [Xanthobacter autotrophicus]; 38000 Da (gel filtration) [Xanthobacter autotrophicus]

Ridder, I.S.; Rozeboom, H.J.; Kalk, K.H.; Dijkstra, B.W. Crystal structures of intermediates in the dehalogenation of haloalkanoates by L-2-haloacid dehalogenase (1999), J. Biol. Chem., 274, 30672-30678.
Organisms: Xanthobacter autotrophicus
Protein: dhlB (Q60099)
Natural substrates and products: L-2-haloalkanoic acid + H2O -> D-2-hydroxyalkanoic acid + halide
Substrates and products: (S)-2-haloacid + H2O -> (R)-2-hydroxyacid + halide
Crystal structure: apoenzyme and enzyme in intermediate state with substrate L-2-monochloropropionate and monochloroacetate

Li, Y.F.; Hata, Y.; Fujii, T.; Hisano, T.; Nishihara, M.; Kurihara, T.; Esaki, N. Crystal structures of reaction intermediates of L-2-haloacid dehalogenase and implications for the reaction mechanism (1998), J. Biol. Chem., 273, 15035-15044.
Organisms: Pseudomonas sp.
Reaction and mechanism: (S)-2-haloacid + H2O = (R)-2-hydroxyacid + halide (functional residue: Asp 10)
Crystal structure: crystal structures of enzyme complexed with monochloroacetate, L-2-chlorobutyrate, L-2-chloro-3-methylbutyrate, or L-2-chloro-4-methylvalerate are determined using the complex crystals prepared with the S175A mutant; mutant S175A

Ridder, I.S.; Rozeboom, H.J.; Kalk, K.H.; Janssen, D.B.; Dijkstra, B.W. Three-dimensional structure of L-2-haloacid dehalogenase from Xanthobacter autotrophicus GJ10 complexed with the substrate-analogue formate (1997), J. Biol. Chem., 272, 33015-33022.
Organisms: Xanthobacter autotrophicus, Xanthobacter autotrophicus GJ10
Protein: GJ10 [Xanthobacter autotrophicus, Xanthobacter autotrophicus GJ10]
Natural substrates and products: L-2-haloalkanoic acid + H2O -> D-2-hydroxyalkanoic acid + halide [Xanthobacter autotrophicus, Xanthobacter autotrophicus GJ10]
Substrates and products: (S)-2-haloacid + H2O -> (R)-2-hydroxyacid + halide [Xanthobacter autotrophicus, Xanthobacter autotrophicus GJ10]
Crystal structure: apoenzyme and enzyme in intermediate state with substrate L-2-monochloropropionate and monochloroacetate [Xanthobacter autotrophicus]; three-dimensional structure of enzyme [Xanthobacter autotrophicus]

Hisano, T.; Hata, Y.; Fujii, T.; Liu, J.Q.; Kurihara, T.; Esaki, N.; Soda, K. Crystal structures of L-2-haloacid dehalogenase from Pseudomonas sp. YL. An alpha/beta hydrolase structure that is different from the alpha/beta hydrolase fold (1996), J. Biol. Chem., 271, 20322-20330.
Organisms: Pseudomonas sp.
Reaction and mechanism: (S)-2-haloacid + H2O = (R)-2-hydroxyacid + halide (functional residue: Asp 10)
Natural substrates and products: L-2-haloalkanoic acid + H2O -> D-2-hydroxyalkanoic acid + halide
Substrates and products: (S)-2-haloacid + H2O -> (R)-2-hydroxyacid + halide
Subunits: dimer (the subunit consists of two structurally distinct domains: the core domain and the subdomain)
Crystal structure: alpha/beta structure

Onda, M; Motosugi, K.; Nakajima, H. A new approach for enzymatic synthesis of D-3-chlorolactic acd from racemic 2,3-dichloropropionic acid by halo acid dehalogenase (1990), Agric. Biol. Chem., 54, 3031-3033.
Organisms: Pseudomonas putida, Pseudomonas putida No. 109, Rhizobium sp.
Protein: No. 109 [Pseudomonas putida, Pseudomonas putida No. 109]
Natural substrates and products: L-2-haloalkanoic acid + H2O -> D-2-hydroxyalkanoic acid + halide [Pseudomonas putida, Rhizobium sp., Pseudomonas putida No. 109]
Substrates and products: (S)-2-haloacid + H2O -> (R)-2-hydroxyacid + halide [Pseudomonas putida, Rhizobium sp., Pseudomonas putida No. 109]; 2,2-dichloropropionic acid + H2O -> propionate + HCl [Rhizobium sp.]; 2,3-dibromopropionate + H2O -> ? [Pseudomonas putida, Pseudomonas putida No. 109]; 2,3-dichloropropionic acid + H2O -> 3-chlorlactic acid + HCl [Pseudomonas putida, Pseudomonas putida No. 109]; L-2-chloropropionate + H2O -> D-lactate + HCl [Pseudomonas putida, Rhizobium sp., Pseudomonas putida No. 109]
pH range: 7-9 (the enzyme reaction is retarded below pH 6.0 and the reaction is spontaneously over pH 9.0) [Pseudomonas putida]

Hasan, A.K.M.Q.; Motosugi, K.; Esaki, N.; Soda, K. Total conversion of racemic 2-chloropropionic acid into D-lactate by combination of enzymic and chemical dehalogenations (1991), J. Ferment. Bioeng., 72, 481-482.
Organisms: Pseudomonas putida
Natural substrates and products: L-2-haloalkanoic acid + H2O -> D-2-hydroxyalkanoic acid + halide
Substrates and products: (S)-2-haloacid + H2O -> (R)-2-hydroxyacid + halide; L-2-chloropropionate + H2O -> D-lactate + HCl
Application: synthesis (production of D-lactate in industry)